L-Valine (cpd00156) in ModelSEED biochemistry

formula C5H11NO2, charge 0, mass 117.0; SMILES CC(C)[C@H]([NH3+])C(=O)[O-]; InChIKey KZSNJWFQEVHDMF-BYPYZUCNSA-N

Synonyms: (2S)-2-ammonio-3-methylbutanoate; (2S)-2-azaniumyl-3-methylbutanoate; 2-Amino-3-methylbutyric acid; L-val; val; valine

KEGG C00183; MetaCyc VAL; ChEBI 57762; BiGG val__L

Formed in:
- H2O [inside] + ATP [inside] + L-Valine [outside] => ADP [inside] + Phosphate [inside] + H+ [inside] + L-Valine [inside] (rxn05168, EC 3.6.3.22)
- L-Valine [outside] + Na+ [outside] <=> L-Valine [inside] + Na+ [inside] (rxn05242)
- L-Valine [outside] <=> L-Valine [inside] (rxn05245)
- H+ [outside] + L-Valine [outside] <=> H+ [inside] + L-Valine [inside] (rxn05669)
- H+ [outside] + Valine [outside] <=> H+ [inside] + L-Valine [inside] (rxn11190)
- H+ [outside] + L-Valine [inside] <=> H+ [inside] + L-Valine [outside] (rxn44043)
- H2O [inside] + ATP [inside] + L-Valine [inside] => ADP [inside] + Phosphate [inside] + H+ [inside] + L-Valine [outside] (rxn49910)
- H2O + O2 + N-(1-deoxy-D-fructos-1-yl)-L-valine => H2O2 + L-Valine + D-glucosone (rxn58874)
Consumed in:
- H2O + NADP + L-Valine <=> NADPH + NH3 + H+ + 3-Methyl-2-oxobutanoate (rxn00901, EC 1.4.1.8)
- 2-Oxoglutarate + L-Valine <=> L-Glutamate + 3-Methyl-2-oxobutanoate (rxn00903, EC 2.6.1.42, 2.6.1.6)
- Pyruvate + L-Valine <=> L-Alanine + 3-Methyl-2-oxobutanoate (rxn00904, EC 2.6.1.66)
- H2O + NAD + L-Valine <=> NADH + NH3 + H+ + 3-Methyl-2-oxobutanoate (rxn01045, EC 1.4.1.-, 1.4.1.23)
- H+ + L-Valine => CO2 + Isobutylamine (rxn01046, EC 4.1.1.14)
- L-Valine => 3-Oxo-2-methylpropanoate (rxn01047)
- L-Valine + 3MOP <=> 3-Methyl-2-oxobutanoate + L-Isoleucine (rxn01577, EC 2.6.1.32)
- H2O + 3 ATP + L-Cysteine + L-Valine + L-2-Aminoadipate => 3 PPi + 3 AMP + 3 H+ + ACV (rxn03326, EC 6.3.2.26)
- 0.4928 L-Glutamate + 0.7723 Glycine + 0.5051 L-Alanine + 0.6114 L-Lysine + 0.2801 L-Aspartate + 0.3653 L-Arginine + 0.4928 L-Glutamine + 0.4091 L-Serine + 0.2145 L-Methionine + 0.1028 L-Tryptophan + 0.3329 L-Phenylalanine + 0.2097 L-Tyrosine + 0.1073 L-Cysteine + 0.6555 L-Leucine + 0.1546 L-Histidine + 0.3041 L-Proline + 0.2801 L-Asparagine + 0.5807 L-Valine + 0.3526 L-Threonine + 0.5107 L-Isoleucine <=> Protein (rxn05296)
- ATP + L-Valine + tRNA(Val) <=> PPi + AMP + H+ + L-Valyl-tRNA(Val) (rxn06449, EC 6.1.1.9)
- ATP + L-Alanine + L-Valine <=> ADP + Phosphate + H+ + Ala-Val (rxn09899)
- ATP + L-Serine + L-Valine <=> ADP + Phosphate + H+ + Ser-Val (rxn09900)
- 430.6 ATP + 3.6 L-Glutamate + 9.2 Glycine + 8.6 L-Alanine + 7.2 L-Lysine + 3.1 L-Aspartate + 4.1 L-Arginine + 6.4 L-Glutamine + 5.1 L-Serine + 2.5 L-Methionine + 1.7 L-Tryptophan + 3.8 L-Phenylalanine + 2.7 L-Tyrosine + 3.4 L-Cysteine + 8.7 L-Leucine + 1.5 L-Histidine + 3.5 L-Proline + 5.9 L-Asparagine + 7.2 L-Valine + 5.6 L-Threonine + 6.1 L-Isoleucine <=> 430.6 ADP + 430.6 Phosphate + 100 PROT (rxn11295)
- 2-Oxoglutarate + L-Valine <=> L-Glutamate + M_2_Keto_isovalerate (rxn11388)
- 2 NADPH + 2 O2 + 2 H+ + L-Valine => 3 H2O + 2 NADP + CO2 + Isobutyraldehyde oxime (rxn14165, EC 1.14.13.118)
- ATP + L-Valine + Jasmonate <=> PPi + AMP + H+ + (-) jasmonic acid L-valine (rxn20911, EC 6.3.-.-)
- ATP + L-Valine + Jasmonic-Acids <=> PPi + AMP + H+ + Jasmonoyl-Valines (rxn20931, EC 6.3.-.-)
- NADPH + O2 + L-Valine => H2O + NADP + N-hydroxy-L-valine (rxn24036)
- ATP + L-Valine + Indoleacetate <=> PPi + AMP + H+ + IAA-Val (rxn25361, EC 6.3.-.-)
- 4 ATP + Ornithine + L-Leucine + L-Proline + L-Valine + (3R)-3-amino-4-phenylbutan-2-one-[NRPS-pcp] <=> 4 PPi + 4 AMP + 4 H+ + 5-amino-2-(2-{[1-(2-amino-3-phenylpropanoyl)pyrrolidin-2-yl]formamido}-3-methylbutanamido)-N-(5-methyl-2-oxohexan-3-yl)pentanamide-[acp] (rxn25765)
- ATP + L-Valine + VAL-tRNAs <=> PPi + AMP + H+ + Charged-VAL-tRNAs (rxn27438, EC 6.1.1.9)
- 0.378 L-Glutamate + 0.74 Glycine + 0.624 L-Alanine + 0.38 L-Lysine + 0.417 L-Aspartate + 0.319 L-Arginine + 0.529 L-Serine + 0.372 L-Methionine + 0.272 L-Tryptophan + 0.336 L-Phenylalanine + 0.307 L-Tyrosine + 0.423 L-Leucine + 0.358 L-Histidine + 0.483 L-Proline + 0.474 L-Valine + 0.467 L-Threonine + 0.423 L-Isoleucine + 0.231 L-Cystine <=> Amino acid (rxn31586)
- 1.527 L-Glutamate + 0.044 Glycine + 1.153 L-Alanine + 5.7e-05 L-Lysine + 0.414 L-Aspartate + 0.096 L-Arginine + 0.612 L-Serine + 0.123 L-Methionine + 0.004 L-Tryptophan + 0.313 L-Phenylalanine + 0.244 L-Tyrosine + 1.509 L-Leucine + 0.091 L-Histidine + 0.762 L-Proline + 0.249 L-Valine + 0.175 L-Threonine + 0.464 L-Isoleucine + 0.031 L-Cystine <=> Protein (rxn31601)
- L-Valine <=> L-Valine_biomass (rxn34282)
- 4 ATP + 4 S-Adenosyl-L-methionine + 2 L-Cysteine + 2 L-Valine + 2 QXC-D-Ser-L-Ala-NRPS <=> 4 PPi + 4 AMP + 8 H+ + 2 ACP + triostin A dithiol (rxn40929)
- ATP + NADPH + O2 + S-Adenosyl-L-methionine + L-Valine + CPD-17923 <=> H2O + NADP + PPi + AMP + S-Adenosyl-homocysteine + H+ + CPD-17924 (rxn42396)
- ATP + L-Valine + 3-({[(2R,3R)-3-carbamoyloxiran-2-yl]carbonyl}amino)-L-alanine <=> ADP + Phosphate + H+ + 3-({[(2R,3R)-3-carbamoyloxiran-2-yl]carbonyl}amino)-L-alanyl-L-valine (rxn43055)
- ATP + L-Valine + N-3-(R,R)-epoxysuccinamoyl-(S)-2,3-diaminopropanoate <=> ADP + Phosphate + H+ + CB-25-I (rxn43732)
- ATP + L-Valine + L-arginyl-4-hydroxy-5-phosphonopentanoate <=> ADP + Phosphate + H+ + L-valyl-L-arginyl-4-hydroxy-5-phosphonopentanoate (rxn44025)
- ATP + L-Valine + VAL-tRNAs <=> PPi + AMP (rxn44277, EC 6.1.1.9)
- ATP + S-Adenosyl-L-methionine + L-Valine + CPD-17921 <=> PPi + AMP + S-Adenosyl-homocysteine + 2 H+ + CPD-17922 (rxn44912)
- ATP + L-Valine + 3-{[(2E)-4-amino-4-oxobut-2-enoyl]amino}-L-alanine <=> ADP + Phosphate + H+ + N-[(2S)-3-{[(2E)-4-amino-4-oxobut-2-enoyl]amino}-2-methylpropanoyl]-L-valine (rxn45377)
- O2 + L-Valine + Reduced flavin <=> H2O + 2 H+ + Flavin + N-hydroxy-L-valine (rxn45689)
- 3 ATP + 2 S-Adenosyl-L-methionine + Glycine + L-Proline + L-Valine + 4-MHA-THR-VAL-AcmD-Proteins <=> 3 ADP + 3 Phosphate + 2 S-Adenosyl-homocysteine + 5 H+ + ACP + 3-hydroxy-4-methyl-anthranilate pentapeptide lactone (rxn46871)
- 2 ATP + L-Valine + L-Threonine + 4-HMA-AcmD-Proteins <=> 2 ADP + 2 Phosphate + 2 H+ + 4-MHA-THR-VAL-AcmD-Proteins (rxn47209)
- 2 NADPH + L-Methionine + L-Tryptophan + 3 H+ + L-Valine <=> 2 H2O + 2 NADP + Homocysteine + N-methyl-L-valyl-L-tryptophanol (rxn47279)
- ATP + L-Valine + Rhizocticin A <=> ADP + Phosphate + H+ + L-Val-L-Arg-APPA (rxn47505)
- ATP + S-Adenosyl-L-methionine + L-Valine + CPD-17916 <=> PPi + AMP + S-Adenosyl-homocysteine + 2 H+ + CPD-17917 (rxn47663)
- 2 O2 + L-Valine + 2 Reduced flavin <=> 3 H2O + CO2 + 2 H+ + Isobutyraldehyde oxime + 2 Flavin (rxn48125, EC 1.14.14.38)
- 2 O2 + L-Valine + 2 reduced [NADPH--hemoprotein reductase] <=> 3 H2O + CO2 + 2 H+ + Isobutyraldehyde oxime + 2 oxidized [NADPH--hemoprotein reductase] (rxn49832)
- O2 + L-Valine + reduced [NADPH--hemoprotein reductase] <=> H2O + 2 H+ + N-hydroxy-L-valine + oxidized [NADPH--hemoprotein reductase] (rxn49960)
- ATP + L-Valine + 3-[[[(2R,3R)-3-carboxyoxiran-2-yl]carbonyl]amino]-L-alanine <=> ADP + Phosphate + H+ + dapdiamide E (rxn52018)
- H2O + O2 + L-Valine => NH3 + H2O2 + 3-Methyl-2-oxobutanoate (rxn55012)
- L-Valine + D-Glucose <=> H2O + N-(1-deoxy-D-fructos-1-yl)-L-valine (rxn57834)
- ATP + L-Valine + a holo-[valyl-carrier protein] <=> PPi + AMP + a D-valyl-[valyl-carrier protein] (rxn58291)
- ATP + L-Valine + a holo-[valyl-carrier protein] <=> PPi + AMP + an L-valyl-[valyl-carrier protein] (rxn58353)
- L-Valine + D-glucosone => H2O + H+ + 3-methyl-2-[(E)-[(3S,4R,5R)-3,4,5,6-tetrahydroxy-2-oxohexylidene]amino]butanoate (rxn58711)
- ATP + H+ + L-Valine <=> PPi + (L-valyl)adenylate (rxn59493)